# trigger factor (tig, PA1800)

Organism: Pseudomonas aeruginosa PAO1
Location: Cytoplasmic
General function: protein folding, FtsZ-dependent cytokinesis, protein transport